Caption: Figure 3. Possible application for sakuranetin bioproduction. (A) Generation of transgenic plants expressing the OsNOMT gene. Sakuranetin accumulation could be expected in transgenic plants with enhanced disease resistance. (B) Fermentative sakuranetin production from tyrosine by recombinant E. coli harboring four biosynthetic pathway genes for naringenin and OsNOMT. PAL, phenylalanine ammonia-lyase; 4CL, 4-coumarate: CoA ligase; CHS, chalcone synthase; CHI, chalcone isomerase.
Paper: The potential bioproduction of the pharmaceutical agent sakuranetin, a flavonoid phytoalexin in rice. Takafumi Shimizu, et al. Bioengineered. 2012 Nov 1;3(6):352-357. PMC3489713, F3
Pathway figure: The potential bioproduction of the pharmaceutical agent sakuranetin, a flavonoid phytoalexin in rice
